MNXR149267: R05669

Reaction: diphosphate + 3'-dehydro-AMP = 3'-dehydro-ATP
Not balanced or not checked.
Compounds:
- diphosphate (MNXM11; chebi:33019), HO7P2, charge -3, SMILES [H]OP(=O)([O-])OP(=O)([O-])[O-]
- 3'-dehydro-AMP (MNXM6077; chebi:28722), C10H12N5O7P, charge 0, SMILES NC1=NC=NC2=C1N=CN2[C@@H]1O[C@H](COP(=O)(O)O)C(=O)[C@H]1O
- 3'-dehydro-ATP (MNXM4978; chebi:27782), C10H14N5O13P3, charge 0, SMILES NC1=NC=NC2=C1N=CN2[C@@H]1O[C@H](COP(=O)(O)OP(=O)(O)OP(=O)(O)O)C(=O)[C@H]1O
EC numbers: 3.-.-.-

The same reaction in each source database:
- KEGG R05669: 3'-Keto-3'-deoxy-ATP <=> 3'-Keto-3'-deoxy-AMP + Diphosphate
- ModelSEED rxn06949 (R05669): 3'-Keto-3'-deoxy-ATP = PPi + 3'-Keto-3'-deoxy-AMP
